EC 2.7.1.76, deoxyadenosine kinase (SABIO-RK enzyme)
Other names: ATP:deoxyadenosine 5'-phosphotransferase; purine-deoxyribonucleoside kinase
Class: Transferases > Transferring phosphorous-containing groups > Phosphotransferases with an alcohol group as acceptor

Reactions measured:
- ATP + Thymidine <-> ADP + dTMP
- ATP + Deoxyadenosine <-> ADP + dAMP
- ATP + 2'-Deoxycytidine <-> ADP + dCMP
- ATP + Gemcitabine <-> ADP + Gemcitabine monophosphate
- GTP + Deoxyadenosine <-> dAMP + GDP
- ATP + Fludarabine <-> ADP + Fludarabine phosphate
- CTP + Deoxyadenosine <-> dAMP + CDP
- dTTP + Deoxyadenosine <-> dAMP + TDP
- UTP + Deoxyadenosine <-> dAMP + UDP